Pathway figure: Mechanism of anti-allergic and inflammatory effect of quail egg on the food allergy induced EoE like disease alergic reaction
Paper: Quail egg homogenate alleviates food allergy induced eosinophilic esophagitis like disease through modulating PAR-2 transduction pathway in peanut sensitized mice. Priscilia Lianto, et al. Sci Rep. 2018;8:1049. PMC5773610, F7
Possible Homo sapiens genes, matched automatically to the figure's text: TSLP, IL15, CD4, IL6

Caption: Schematic diagram of the mechanism of anti-allergic and inflammatory effect of quail egg on the food allergy induced EoE like disease alergic reaction.
